Complex: GPSM2-INSC complex
Organism: Homo sapiens
Complex Portal accession: CPX-10798
Also called: LGN-INSC complex
Assembly: Heterodimer

Key regulator of asymmetric cell division in polarized progenitor cells, a process fundamental for generating diverse cell types. Plays a critical role in establishing and maintaining tissue organization during development. Complex functions as a molecular bridge, coupling polarity signals to the cytoskeletal machinery that orientates the mitotic spindle. INSC and GPSM2 localize apically in a mutually reinforcing manner: GPSM2 stabilizes cortical INSC, while INSC biases the localization of other polarity regulators. This ensures that spindle orientation aligns with apical-basal polarity, enabling the generation of daughter cells with divergent fates, a process essential for neurogenesis, epithelial homeostasis, and stem cell renewal.

Properties: INSC binds with high affinity to the N-terminal tetratricopeptide repeat (TPR) motifs of GPSM2, primarily involving TPRs 5-8. Upon binding, INSC adopts an elongated conformation comprising an alpha-helix, an extended region, and a beta-sheet connected by a loop, allowing it to lie antiparallel along the concave surface of the GPSM2 TPR superhelix. This interaction competitively displaces other GPSM2-binding partners, including NUMA1 (Q14980), which engages the same TPR surface with lower affinity. Binding is mediated in part by short linear motifs in the partners, with NUMA1’s EPE motif competing with the conserved ECE motif of INSC for access to the TPR domain. The INSC-GPSM2 interaction is essential for GPSM2 protein stabilization and for the proper cortical localization of INSC during mitosis, highlighting its critical role in spindle orientation and asymmetric cell division.

Gene Ontology: raps-insc complex (GO:1990499); asymmetric cell division (GO:0008356); establishment of mitotic spindle orientation (GO:0000132)

Components:
1. GPSM2 (G protein-signaling modulator 2, UniProt P81274), 1 copy
2. INSC (Protein inscuteable homolog, UniProt Q1MX18), 1 copy

hu.MAP: huMAP3_00281.1
Evidence: physical interaction evidence used in manual assertion (ECO:0000353); wwpdb:3SF4
References: PMID 22074847, PMID 22171003, PMID 16458856